Reaction: L-Methionine <-> D-Methionine (SABIO-RK)

Pyrococcus horikoshii: amino-acid racemase (EC 5.1.1.10), PH0138 (O57878). Source: First characterization of an archaeal amino acid racemase with broad substrate specificity from the hyperthermophile Pyrococcus horikoshii OT-3 (PMID 28343923).
  L-Methionine => D-Methionine; cofactor Pyridoxal phosphate; rate law Michaelis-Menten; recombinant; 80 °C; concentration(unknown compound) 0.01 mg/ml, concentration(Pyridoxal phosphate) 4e-05 M, kcat/Km(L-Methionine) 8260 ± 400 M^-1 s^-1, concentration(L-Methionine) 0.002 to 0.02 M, Km(L-Methionine) 0.00428 ± 0.000197 M, Vmax 0.0003883 ± 5.967e-06 mol s^-1 g^-1
  D-Methionine => L-Methionine; cofactor Pyridoxal phosphate; rate law Michaelis-Menten; recombinant; 80 °C; Km(D-Methionine) 0.00786 ± 0.000405 M, concentration(Pyridoxal phosphate) 4e-05 M, concentration(D-Methionine) 0.002 to 0.02 M, concentration(unknown compound) 0.01 mg/ml, kcat/Km(D-Methionine) 1.27e+04 ± 709 M^-1 s^-1, Vmax 0.001095 ± 2.4e-05 mol s^-1 g^-1